Tricarboxylic acid cycle in Rickettsia akari (strain Hartford)

Class: Carbohydrate metabolism

Sub-pathway: succinate from succinyl-CoA (ligase route)
Step 1 of 1: Succinate--CoA ligase [ADP-forming] subunit beta, gene sucC (A1C_03220), UniProt A8GNF5, EC 6.2.1.5
  succinyl-CoA + ADP + phosphate => succinate + ATP + CoA [RHEA:17661]
  succinyl-CoA + GDP + phosphate => GTP + succinate + CoA [RHEA:22120]
  Cofactors: Mg(2+)
  Function: Succinyl-CoA synthetase functions in the citric acid cycle (TCA), coupling the hydrolysis of succinyl-CoA to the synthesis of either ATP or GTP and thus represents the only step of substrate-level phosphorylation in the TCA. The beta subunit provides nucleotide specificity of the enzyme and binds the substrate succinate, while the binding sites for coenzyme A and phosphate are found in the alpha subunit.
  Evidence for the pathway: by sequence model
